CMP
KEGG compound C00055
Also called: Cytidine-5'-monophosphate; Cytidylic acid

Properties
Formula: C9H14N3O8P
Exact mass: 323.0519
Mol weight: 323.20

Reactions
CMP + H2O <=> Cytosine + D-Ribose 5-phosphate (R00510, EC 3.2.2.10)
CMP + H2O <=> Cytidine + Orthophosphate (R00511, EC 3.1.3.5, 3.1.3.91)
ATP + CMP <=> ADP + CDP (R00512, EC 2.7.4.14, 2.7.4.25)
ATP + Cytidine <=> ADP + CMP (R00513, EC 2.7.1.213, 2.7.1.48)
CDP + H2O <=> CMP + Orthophosphate (R00514, EC 3.6.1.5)
CTP + H2O <=> CMP + Diphosphate (R00515, EC 3.6.1.65, 3.6.1.9)
GTP + Cytidine <=> GDP + CMP (R00517, EC 2.7.1.48)
CDP-glycerol + H2O <=> CMP + sn-Glycerol 3-phosphate (R00855, EC 3.6.1.16)
CDP-choline + 1,2-Diacyl-sn-glycerol <=> CMP + Phosphatidylcholine (R01321, EC 2.7.8.2)
CDP-ethanolamine + N-Acylsphingosine <=> CMP + Ceramide phosphoethanolamine (R01503, EC 2.7.8.48, 2.7.8.-)
CDP-diacylglycerol + H2O <=> CMP + Phosphatidate (R01797, EC 3.6.1.26)
CDP-diacylglycerol + L-Serine <=> CMP + Phosphatidylserine (R01800, EC 2.7.8.8)
CDP-diacylglycerol + sn-Glycerol 3-phosphate <=> CMP + Phosphatidylglycerophosphate (R01801, EC 2.7.8.5)
CDP-diacylglycerol + myo-Inositol <=> CMP + 1-Phosphatidyl-D-myo-inositol (R01802, EC 2.7.8.11)
CDP-choline + N-Acylsphingosine <=> CMP + Sphingomyelin (R01891, EC 2.7.8.3)
CDP-choline + Sphingosine <=> CMP + Sphingosyl-phosphocholine (R01929, EC 2.7.8.10)
Phosphatidylglycerol + CDP-diacylglycerol <=> Cardiolipin + CMP (R02030, EC 2.7.8.41)
CDP-ethanolamine + 1,2-Diacyl-sn-glycerol <=> CMP + Phosphatidylethanolamine (R02057, EC 2.7.8.1)
CDP-ethanolamine + L-Serine <=> CMP + L-Serine-phosphoethanolamine (R02563, EC 2.7.8.4)
CMP-N-acylneuraminate + H2O <=> CMP + N-Acylneuraminate (R02598, EC 3.1.4.40)
CDP-choline + 1-Alkenyl-2-acylglycerol <=> CMP + Plasmenylcholine (R03110, EC 2.7.8.22)
CMP-N-acetylneuraminate + 1,2-Diacyl-3-beta-D-galactosyl-sn-glycerol <=> CMP + 1,2-Diacyl-3-[3-(alpha-D-N-acetylneuraminyl)-beta-D-galactosyl]-sn-glycerol (R03468, EC 2.4.3.5)
CMP-N-acetylneuraminate + Lactosylceramide <=> CMP + GM3 (R03488, EC 2.4.3.9)
CMP-N-acetylneuraminate + Lactosylceramide <=> CMP + alpha-N-Acetylneuraminyl-2,6-beta-galactosyl-1,4-beta-D-glucosylceramide (R03489, EC 2.4.3.1)
CTP + D-4'-Phosphopantothenate + L-Cysteine <=> CMP + Diphosphate + (R)-4'-Phosphopantothenoyl-L-cysteine (R04231, EC 6.3.2.5)
CDP-choline + 1-Alkyl-2-acetyl-sn-glycerol <=> CMP + 2-Acetyl-1-alkyl-sn-glycero-3-phosphocholine (R04321, EC 2.7.8.2)
CMP-N-acetylneuraminate + N-Acetyllactosamine <=> CMP + alpha-N-Acetylneuraminyl-2,6-beta-D-galactosyl-1,4-N-acetyl-beta-D-glucosamine (R04532, EC 2.4.3.1)
CMP-N-acetylneuraminate + alpha-N-Acetylneuraminyl-2,3-beta-D-galactosyl-R <=> CMP + alpha-N-Acetylneuraminyl-2,8-alpha-N-acetylneuraminyl-2,3-beta-D-galactosyl-R (R04564, EC 2.4.3.8)
CMP-N-acetylneuraminate + GM3 <=> CMP + GD3 (R04583, EC 2.4.3.8)
CMP-N-acetylneuraminate + beta-D-Galactosyl-1,3-N-acetyl-alpha-D-galactosaminyl-R <=> CMP + alpha-N-Acetylneuraminyl-2,3-beta-D-galactosyl-1,3-N-acetyl-alpha-D-galactosaminyl-R (R04590, EC 2.4.3.4)
CMP-N-acetylneuraminate + beta-D-Galactosyl-1,4-N-acetyl-D-glucosaminyl-glycoprotein <=> CMP + alpha-N-Acetylneuraminyl-2,3-beta-D-galactosyl-1,4-N-acetyl-D-glucosaminyl-glycoprotein (R04596, EC 2.4.3.6)
CMP-N-acetylneuraminate + GA2 <=> CMP + N-Acetyl-D-galactosaminyl-(N-acetylneuraminyl)-D-galactosyl-D-glucosylceramide (R04630, EC 2.4.3.9)
CMP-N-acetylneuraminate + N-Acetyl-D-galactosaminyl-(N-acetylneuraminyl)-D-galactosyl-D-glucosylceramide <=> CMP + GD2 (R04632, EC 2.4.3.8)
CMP-N-acetylneuraminate + alpha-N-Acetylneuraminyl-2,3-beta-D-galactosyl-1,3-N-acetyl-D-galactosaminyl-R <=> CMP + alpha-N-Acetylneuraminyl-2,3-beta-D-galactose-1,3-(alpha-N-acetylneuraminyl-2,6)-N-acetyl-D-galactosaminyl-R (R04635, EC 2.4.3.7)
CMP-N-acetylneuraminate + GA1 <=> CMP + D-Galactosyl-N-acetyl-D-galactosaminyl-(N-acetylneuraminyl)-D-galactosyl-D-glucosylceramide (R04647, EC 2.4.3.9)
CMP-N-acetylneuraminate + D-Galactosyl-N-acetyl-D-galactosaminyl-(N-acetylneuraminyl)-D-galactosyl-D-glucosylceramide <=> CMP + N-Acetylneuraminyl-D-galactosyl-N-acetyl-D-galactosaminyl-(N-acetylneuraminyl)-D-galactosyl-D-glucosylceramide (R04648, EC 2.4.3.2, 2.4.99.2)
CMP-N-acetylneuraminate + D-Galactosyl-N-acetyl-D-galactosaminyl-(N-acetylneuraminyl)-D-galactosyl-D-glucosylceramide <=> CMP + GD1b (R04649, EC 2.4.3.8)
CMP-N-acetylneuraminate + beta-D-Galactosyl-(1->4)-N-acetyl-beta-D-glucosaminyl-(1->3)-beta-D-galactosyl-(1->4)-beta-D-glucosyl-(1<->1)-ceramide <=> CMP + alpha-N-Acetylneuraminyl-2,3-beta-D-galactosyl-1,4-N-acetyl-beta-D-glucosaminyl-1,3-beta-D-galactosyl-1,4-D-glucosylceramide (R04656, EC 2.4.3.6)
2,3,2'3'-Tetrakis(3-hydroxytetradecanoyl)-D-glucosaminyl-1,6-beta-D-glucosamine 1,4'-bisphosphate + CMP-3-deoxy-D-manno-octulosonate <=> 3-Deoxy-D-manno-octulosonyl-lipid IV(A) + CMP (R04658, EC 2.4.99.12)
CMP-N-acetylneuraminate + N-Acetylneuraminyl-D-galactosyl-N-acetyl-D-galactosaminyl-(N-acetylneuraminyl)-D-galactosyl-D-glucosylceramide <=> CMP + GT1a (R04660, EC 2.4.99.-)
CMP-N-acetylneuraminate + N-Acetylneuraminyl-D-galactosyl-N-acetyl-D-galactosaminyl-(N-acetylneuraminyl)-D-galactosyl-D-glucosylceramide <=> CMP + GT1b (R04661, EC 2.4.3.8)
CMP-2-aminoethylphosphonate + 1,2-Diacyl-sn-glycerol <=> CMP + Diacylglyceryl-2-aminoethylphosphonate (R04920, EC 2.7.8.1)
CMP-2-aminoethylphosphonate + N-Acylsphingosine <=> Ceramide 2-aminoethylphosphonate + CMP (R04921, EC 2.7.8.-)
CMP-N-trimethyl-2-aminoethylphosphonate + 1,2-Diacyl-sn-glycerol <=> CMP + Diacylglyceryl-N-trimethyl-2-aminoethylphosphonate (R04922, EC 2.7.8.2)
3-Deoxy-D-manno-octulosonyl-lipid IV(A) + CMP-3-deoxy-D-manno-octulosonate <=> KDO2-lipid IVA + CMP (R05074, EC 2.4.99.13)
CMP-N-acetylneuraminate + GT1a <=> CMP + GQ1 (R05113, EC 2.4.3.8)
CMP-N-acetylneuraminate + GT1b <=> CMP + GQ1 (R05114, EC 2.4.99.-)
CMP-N-acetylneuraminate + GD1b <=> CMP + GT1b (R05116, EC 2.4.3.2)
CMP-N-acetylneuraminate + beta-D-Galactosyl-1,4-N-acetyl-D-glucosaminyl-glycoprotein <=> CMP + alpha-N-Acetylneuraminyl-2,6-beta-D-galactosyl-1,4-N-acetyl-D-glucosaminyl-glycoprotein (R05580, EC 2.4.3.1)
2-Phospho-4-(cytidine 5'-diphospho)-2-C-methyl-D-erythritol <=> 2-C-Methyl-D-erythritol 2,4-cyclodiphosphate + CMP (R05637, EC 4.6.1.12)
CDP-diacylglycerol + Choline <=> CMP + Phosphatidylcholine (R05794, EC 2.7.8.24)
3-Deoxy-D-manno-octulosonyl-lipid IV(A) + CMP-3-deoxy-D-manno-octulosonate <=> Di[3-deoxy-D-manno-octulosonyl]-lipid IV(A) + CMP (R06285, EC 2.4.99.13)
CDP-ethanolamine + 1-Alkyl-2-acylglycerol <=> CMP + 1-Alkyl-2-acylglycerophosphoethanolamine (R06364, EC 2.7.8.1)
O-1-Alk-1-enyl-2-acyl-sn-glycero-3-phosphoethanolamine + CMP <=> 1-Alkenyl-2-acylglycerol + CDP-ethanolamine (R07384, EC 2.7.8.1)
1-Alkyl-2-acylglycerol + CDP-choline <=> 1-Radyl-2-acyl-sn-glycero-3-phosphocholine + CMP (R07389, EC 2.7.8.2)
Phosphonoformyl-CMP + 3-Phospho-D-glycerate <=> 1-Carboxyvinyl carboxyphosphonate + CMP + Orthophosphate (R08887)
CDP-choline + H2O <=> CMP + Choline phosphate (R09538, EC 3.6.1.53)
CDP-1L-myo-inositol + 1D-myo-Inositol 3-phosphate <=> CMP + Bis(1L-myo-inositol)-3,1'-phosphate 1-phosphate (R09670, EC 2.7.8.34)
KDO2-lipid IVA + CMP-3-deoxy-D-manno-octulosonate <=> alpha-Kdo-(2->8)-alpha-Kdo-(2->4)-alpha-Kdo-(2->6)-lipid IVA + CMP (R09763, EC 2.4.99.14)
Di[3-deoxy-D-manno-octulosonyl]-lipid IV(A) + CMP-3-deoxy-D-manno-octulosonate <=> alpha-Kdo-(2->8)-alpha-Kdo-(2->4)-alpha-Kdo-(2->6)-lipid IVA + CMP (R09764, EC 2.4.99.14)
alpha-Kdo-(2->8)-alpha-Kdo-(2->4)-alpha-Kdo-(2->6)-lipid IVA + CMP-3-deoxy-D-manno-octulosonate <=> alpha-Kdo-(2->8)-[alpha-Kdo-(2->4)]-alpha-Kdo-(2->4)-alpha-Kdo-(2->6)-lipid IVA + CMP (R09765, EC 2.4.99.15)
alpha-Kdo-(2->8)-alpha-Kdo-(2->4)-alpha-Kdo-(2->6)-lipid IVA + CMP-3-deoxy-D-manno-octulosonate <=> alpha-Kdo-(2->8)-[alpha-Kdo-(2->4)]-alpha-Kdo-(2->4)-alpha-Kdo-(2->6)-lipid IVA + CMP (R09766, EC 2.4.99.15)
CDP-2,3-bis-(O-geranylgeranyl)-sn-glycerol + L-Serine <=> CMP + 2,3-Bis-(O-geranylgeranyl)-sn-glycero-1-phospho-L-serine (R10255, EC 2.7.8.38)
CDP-2,3-bis-(O-phytanyl)-sn-glycerol + L-Serine <=> CMP + 2,3-Bis-(O-phytanyl)-sn-glycero-1-phospho-L-serine (R10441, EC 2.7.8.38)
CDP-2,3-bis-(O-phytanyl)-sn-glycerol + 1D-myo-Inositol 3-phosphate <=> CMP + 1-Archaetidyl-1D-myo-inositol 3-phosphate (R10464, EC 2.7.8.39)
CMP + Orthophosphate <=> Cytosine + D-Ribose 1,5-bisphosphate (R10837, EC 2.4.2.57)
CDP-glycerol + N-Acetyl-beta-D-mannosaminyl-1,4-N-acetyl-D-glucosaminyldiphosphoundecaprenol <=> CMP + 4-O-[(2R)-1-Glycerophospho]-N-acetyl-beta-D-mannosaminyl-(1->4)-N-acetyl-alpha-D-glucosaminyl-diphospho-ditrans,octacis-undecaprenol (R11558, EC 2.7.8.44)
CDP-glycerol + 4-O-[(2R)-1-Glycerophospho]-N-acetyl-beta-D-mannosaminyl-(1->4)-N-acetyl-alpha-D-glucosaminyl-diphospho-ditrans,octacis-undecaprenol <=> CMP + 4-O-Di[(2R)-1-glycerophospho]-N-acetyl-beta-D-mannosaminyl-(1->4)-N-acetyl-alpha-D-glucosaminyl-diphospho-ditrans,octacis-undecaprenol (R11612, EC 2.7.8.45)
CDP-ribitol + 4-O-[(2R)-1-Glycerophospho]-N-acetyl-beta-D-mannosaminyl-(1->4)-N-acetyl-alpha-D-glucosaminyl-diphospho-ditrans,octacis-undecaprenol <=> CMP + 4-O-[1-D-Ribitylphospho-(2R)-1-glycerophospho]-N-acetyl-beta-D-mannosaminyl-(1->4)-N-acetyl-alpha-D-glucosaminyl-diphospho-ditrans,octacis-undecaprenol (R11613, EC 2.7.8.46)
n CDP-ribitol + 4-O-[1-D-Ribitylphospho-(2R)-1-glycerophospho]-N-acetyl-beta-D-mannosaminyl-(1->4)-N-acetyl-alpha-D-glucosaminyl-diphospho-ditrans,octacis-undecaprenol <=> n CMP + 4-O-[(1-D-Ribitylphospho)n-(1-D-ribitylphospho)-(2R)-1-glycerophospho]-N-acetyl-beta-D-mannosaminyl-(1->4)-N-acetyl-alpha-D-glucosaminyl-diphospho-ditrans,octacis-undecaprenol (R11614, EC 2.7.8.47)
4-O-Di[(2R)-1-glycerophospho]-N-acetyl-beta-D-mannosaminyl-(1->4)-N-acetyl-alpha-D-glucosaminyl-diphospho-ditrans,octacis-undecaprenol + n CDP-ribitol <=> 4-O-(D-Ribitylphospho)n-di[(2R)-1-glycerophospho]-N-acetyl-beta-D-mannosaminyl-(1->4)-N-acetyl-alpha-D-glucosaminyl-diphospho-ditrans,octacis-undecaprenol + n CMP (R11621, EC 2.7.8.14)
CMP-N-acetylneuraminate + beta-D-Galactosyl-(1->3)-N-acetyl-beta-D-galactosaminyl-R <=> CMP + N-Acetyl-alpha-neuraminyl-(2->3)-beta-D-galactosyl-(1->3)-N-acetyl-beta-D-galactosaminyl-R (R11715, EC 2.4.3.2)
Cytidine 5'-({hydroxy[(S)-2-hydroxypropyl]phosphonoyl}phosphate) + H2O <=> (S)-2-Hydroxypropylphosphonate + CMP (R12499, EC 3.6.1.-)
CMP-N-acetylneuraminate + N-Acetyl-alpha-neuraminyl-(2->3)-beta-D-galactosyl-(1->3)-N-acetyl-beta-D-glucosaminyl-R <=> CMP + N-Acetyl-alpha-neuraminyl-(2->3)-beta-D-galactosyl-(1->3)-[N-acetyl-alpha-neuraminyl-(2->6)]-N-acetyl-beta-D-glucosaminyl-R (R12636, EC 2.4.3.10)
n CDP-glycerol + 4-O-[(2R)-1-Glycerophospho]-N-acetyl-beta-D-mannosaminyl-(1->4)-N-acetyl-alpha-D-glucosaminyl-diphospho-ditrans,octacis-undecaprenol <=> n CMP + 4-O-{Poly[(2R)-glycerophospho]-(2R)-glycerophospho}-N-acetyl-beta-D-mannosaminyl-(1->4)-N-acetyl-alpha-D-glucosaminyl-diphospho-ditrans,octacis-undecaprenol (R12806, EC 2.7.8.12)
CDP-ribitol + G13196 <=> CMP + G13197 (R12818)
CDP-choline + G13199 <=> CMP + G13200 (R12821, EC 2.7.8.-)
CDP-choline + G13200 <=> CMP + G13201 (R12822, EC 2.7.8.-)
CDP-glycerol + N-Acetyl-beta-D-mannosaminyl-(1->4)-N-acetyl-alpha-D-glucosaminyl-diphospho-ditrans,octacis-undecaprenol <=> CMP + 4-O-[(2R)-1-Glycerophospho]-N-acetyl-beta-D-mannosaminyl-(1->4)-N-acetyl-alpha-D-glucosaminyl-diphospho-ditrans,octacis-undecaprenol (R12860, EC 2.7.8.44)
n CDP-glycerol + 4-O-[(2R)-1-Glycerophospho]-N-acetyl-beta-D-mannosaminyl-(1->4)-N-acetyl-alpha-D-glucosaminyl-diphospho-ditrans,octacis-undecaprenol <=> n CMP + PolyGroP-WTA (R12861, EC 2.7.8.12)
CDP-ribitol + 4-O-[(2R)-1-Glycerophospho]-N-acetyl-beta-D-mannosaminyl-(1->4)-N-acetyl-alpha-D-glucosaminyl-diphospho-ditrans,octacis-undecaprenol <=> CMP + Und-PP-GlcNAc-ManNAc-GroP-RboP (R12864, EC 2.7.8.46)
n CDP-ribitol + Und-PP-GlcNAc-ManNAc-GroP-RboP <=> n CMP + PolyRboP-WTA (R12865, EC 2.7.8.47)
CDP-glycerol + 4-O-[(2R)-1-Glycerophospho]-N-acetyl-beta-D-mannosaminyl-(1->4)-N-acetyl-alpha-D-glucosaminyl-diphospho-ditrans,octacis-undecaprenol <=> CMP + G13172 (R12868, EC 2.7.8.45)
n CDP-ribitol + G13172 <=> n CMP + G13173 (R12869, EC 2.7.8.14)
1D-myo-Inositol 3-phosphate + CDP-diacylglycerol <=> 1-Phosphatidyl-1D-myo-inositol 3-phosphate + CMP (R13328, EC 2.7.8.-)

Pathways
Pyrimidine metabolism (map00240)
Metabolic pathways (map01100)
Nucleotide metabolism (map01232)

Modules
Pentose bisphosphate pathway (nucleoside degradation), archaea, nucleoside/NMP => 3-PGA/glycerone phosphate (M00968)

Classification
Compounds with biological roles > Nucleic acids > Nucleotides > Ribonucleotides
Glycosides > N-glycosides

Comment
Same as: G10621

Cross-references
CAS: 63-37-6
PubChem: 3357
ChEBI: 17361 181630
PDB-CCD: C[PDBj] C5P[PDBj]
NIKKAJI: J60.869F
